Reaction: 1,2-Diacyl-sn-glycerol(14:0/20:5(5Z,8Z,11Z,14Z,17Z)) + CDP-choline = Phosphatidylcholine(14:0/20:5(5Z,8Z,11Z,14Z,17Z)) + CMP
Not balanced or not checked.

The same reaction in each source database:
- BiGG: CMP C9H12N3O8P + H+ + Phosphatidylcholine(14:0/20:5(5Z,8Z,11Z,14Z,17Z)) = CDPcholine C14H25N4O11P2 + 1,2-Diacyl-sn-glycerol(14:0/20:5(5Z,8Z,11Z,14Z,17Z))

Names: CDP-choline: diacylglycerol choline phosphotransferase (14:0/20:5(5Z,8Z,11Z,14Z,17Z))

Source identifiers: BiGG CHOPT_MYRS_EPA_c
MetaNetX MNXR155260
